Aconitase htyD (gene HTYD, UniProt K0E2G4, HMDBP12310); also called L-homotyrosine biosynthetic cluster protein D

Organism: Aspergillus sp. ATCC 58397
EC: 4.2.1.-
Specific function: Aconitase; part of the gene cluster that mediates the de novo generation of L-homotyrosine from acetyl-CoA and 4-hydroxyphenyl-pyruvate (PubMed:22998630). L-homotyrosine is a building block of echinocandin B, a fungal lipidated cyclic hexapeptide that acts as an antifungal agent (PubMed:22998630). L-homotyrosine 4-hydroxyphenyl-pyruvate first undergoes an aldol-type condensation by htyA with the C-2 of acetyl-CoA followed by the release of CoA to form 2-(4-hydroxybenzyl)-malate (PubMed:22998630). This is followed by isomerization of 2-(4-hydroxy-benzyl)-malate to 3-(4-hydroxybenzyl)-malate by htyD (PubMed:22998630). Thereafter, 3-(4-hydroxybenzyl)-malate undergoes decarboxylation and oxidation to form 2-oxo-4-(4-hydroxybenzyl)butanoic acid, coupled to reduction of NAD(+) to NADH by htyC (PubMed:22998630). The product then undergoes transamination catalyzed by htyB to form L-homotyrosine (PubMed:22998630).
Domains: Aconitase (PF00330), Aconitase_C (PF00694)

Associated metabolites
4-Hydroxybenzyl; Echinocandin B

Gene Ontology
Molecular function: iron-sulfur cluster binding; lyase activity; metal ion binding

References
PMID 22998630